Nfkbib: innate immunity interactions
Curated in InnateDB. Organism: Mus musculus.

- Cleavage reaction involving CASP3 and Nfkbib (cleavage; CASP3 as enzyme, Nfkbib as enzyme target). cleavage reaction, PMID 9367996
- Complex of 3 interactors (physical association). 3d-structure, PMID 10906335
- Complex of 3 interactors (physical association). fluorescence polarization spectroscopy, PMID 11571291
- Complex of 3 interactors (physical association). gst pull down, PMID 11571291
- Complex of 4 interactors (physical association). coimmunoprecipitation, fibroblast, embryonic fibroblast cell line, PMID 14636585
- DNAJA3 physically interacts with Nfkbib (physical interaction). gst pull down, kidney cell line, PMID 15601829
- Ikbkb physically interacts with Nfkbib (physical interaction). coimmunoprecipitation, kidney cell line, PMID 10497169; enzymatic study, PMID 10593965; enzymatic study, PMID 16260493
- NKIRAS1 physically interacts with Nfkbib (physical interaction). anti tag coimmunoprecipitation, T cell, T-lymphocyte cell line, PMID 15024091
- Nfkbib physically interacts with Btrc (physical interaction). coimmunoprecipitation, kidney cell line, PMID 10497169
- Nfkbib physically interacts with Chuk (physical interaction). coimmunoprecipitation, fibroblast, embryonic fibroblast cell line, PMID 14636585; enzymatic study, PMID 22351927; enzymatic study, PMID 10593965; enzymatic study, PMID 16260493
- Nfkbib physically interacts with RELA (physical interaction). pull down, PMID 9150141; anti tag coimmunoprecipitation, T cell, T-lymphocyte cell line, PMID 15024091
- Nfkbib physically interacts with Sox5 (physical interaction). electrophoretic mobility supershift assay, PMID 12475944
- Phosphorylation of Nfkbib by IKBKB (phosphorylation; IKBKB as enzyme, Nfkbib as enzyme target). in-gel kinase assay, PMID 15024091
- REL physically interacts with Nfkbib (physical interaction). anti tag coimmunoprecipitation, T cell, T-lymphocyte cell line, PMID 15024091
- Rel physically interacts with Nfkbib (physical interaction). coimmunoprecipitation, pre-B cell, pre-B-lymphocyte, PMID 9135156; coimmunoprecipitation, T cell, spleen, PMID 16226509
- Rela physically interacts with Nfkbib (physical interaction). x-ray crystallography, PMID 12686541; coimmunoprecipitation, pre-B cell, pre-B-lymphocyte, PMID 9135156; two hybrid, PMID 9405619; coimmunoprecipitation, T cell, spleen, PMID 16226509; coimmunoprecipitation, PMID 8816457
- SRY physically interacts with Nfkbib (physical interaction). electrophoretic mobility supershift assay, PMID 12475944